Reaction class: C1b-C1y:*-N1x:C1b+C6a-C1x+C6a; N1a-N1x:*-C1y:C1b-C1x
KEGG reaction class RC00790 (atom-type changes at the reaction centre, the different atoms and the matched atoms)

[Substrate-product pairs]
- 5-Aminopentanoate / D-Proline

[Reactions]
- 5-Aminopentanoate <=> D-Proline (R02825)

[Pathways]
- Arginine and proline metabolism (rn00330)
- D-Amino acid metabolism (rn00470)
- Metabolic pathways (rn01100)

[Orthologs]
- D-proline reductase (dithiol) PrdA [EC:1.21.4.1] (K10793)
- D-proline reductase (dithiol) PrdB [EC:1.21.4.1] (K10794)
- 2,4-diaminopentanoate dehydrogenase [EC:1.4.1.12 1.4.1.26] (K21672)
